MNXR182725: TrnRxn_cpd30667

Reaction: glycerol 2-phosphate disodium salt (MNXM525991) [side 1] = glycerol 2-phosphate disodium salt (MNXM525991) [side 2]
Mass and charge balanced. Transport between compartments.
Compounds:
- glycerol 2-phosphate disodium salt (MNXM525991; seedM:cpd30667)

The same reaction in each source database:
- ModelSEED rxn39117 (TrnRxn_cpd30667): glycerol 2-phosphate disodium salt [inside] = glycerol 2-phosphate disodium salt [outside]
